RKR1 (SGD:S000004861)
GO-CAM causal activity model. Organism: Saccharomyces cerevisiae S288C.

Annotated activities:
- RKR1 acts in rescue of stalled cytosolic ribosome [PMID 26943317]
- RKR1 acts in ubiquitin-dependent protein catabolic process [PMID 20835226]
- RKR1 acts in subtelomeric heterochromatin formation [PMID 17283062]
- RKR1 acts in ribosome-associated ubiquitin-dependent protein catabolic process [PMID 23479637]
- RKR1 acts in protein catabolic process [PMID 27481473]
- RKR1 acts in chromatin organization [PMID 17283062]
- RKR1 acts in protein ubiquitination [PMID 17283062]
- RKR1 acts in proteasomal protein catabolic process [PMID 24261871]
- RKR1 has ribosomal large subunit binding [PMID 25554787]
- RKR1 has ubiquitin-protein transferase activity [PMID 17283062]
- RKR1 has zinc ion binding [PMID 30358795]
Other statements:
- RKR1 (located in nucleus) [PMID 17283062]
- RKR1 (part of RQC complex) [PMID 23479637]